Reaction catalysed:
- (S)-malate + NAD(+) = pyruvate + CO2 + NADH
- oxaloacetate + H(+) = pyruvate + CO2
Rhea reactions: (S)-malate + NAD(+) = pyruvate + CO2 + NADH (RHEA:12653); oxaloacetate + H(+) = pyruvate + CO2 (RHEA:15641)
Cofactors recorded on its proteins: Mg(2+) (120), Mn(2+) (120)

Swiss-Prot proteins (120 in 116 organisms):
- Acinetobacter baylyi (strain ATCC 33305 / BD413 / ADP1): maeA (Q6FFL8)
- Aeromonas hydrophila subsp. hydrophila (strain ATCC 7966 / DSM 30187 / BCRC 13018 / CCUG 14551 / JCM 1027 / KCTC 2358 / NCIMB 9240 / NCTC 8049): maeA (A0KHR8)
- Aeromonas salmonicida (strain A449): maeA (A4SKE9)
- Aliivibrio fischeri (strain ATCC 700601 / ES114) (Vibrio fischeri): maeA (Q5E4J3)
- Aliivibrio fischeri (strain MJ11) (Vibrio fischeri): maeA (B5FEY5)
- Aliivibrio salmonicida (strain LFI1238) (Vibrio salmonicida (strain LFI1238)): maeA (B6EK11)
- Ascaris suum (Pig roundworm) (Ascaris lumbricoides): P27443
- Bacillus subtilis (strain 168): mleA (P54572), maeA (P45868), malS (O34389)
- Bdellovibrio bacteriovorus (strain ATCC 15356 / DSM 50701 / NCIMB 9529 / HD100): maeA (Q6MJE4)
- Citrobacter koseri (strain ATCC BAA-895 / CDC 4225-83 / SGSC4696): maeA (A8AGN6)
- Colwellia psychrerythraea (strain 34H / ATCC BAA-681) (Vibrio psychroerythus): maeA (Q47WB0)
- Cronobacter sakazakii (strain ATCC BAA-894) (Enterobacter sakazakii): maeA (A7MN74)
- Cryptococcus neoformans (strain H99 / ATCC 208821 / CBS 10515 / FGSC 9487) (Cryptococcus neoformans var. grubii serotype A): MAE102 (J9VVW8)
- Edwardsiella ictaluri (strain 93-146): maeA (C5BCM3)
- Enterobacter sp. (strain 638): maeA (A4WAJ3)
- Erwinia tasmaniensis (strain DSM 17950 / CFBP 7177 / CIP 109463 / NCPPB 4357 / Et1/99): maeA (B2VIF2)
- Escherichia coli (strain 55989 / EAEC): maeA (B7L7H9)
- Escherichia coli (strain ATCC 8739 / DSM 1576 / NBRC 3972 / NCIMB 8545 / WDCM 00012 / Crooks): maeA (B1IRX9)
- Escherichia coli (strain K12 / DH10B): maeA (B1XE70)
- Escherichia coli (strain K12 / MC4100 / BW2952): maeA (C4ZWP8)
- Escherichia coli (strain K12): maeA (P26616)
- Escherichia coli (strain SMS-3-5 / SECEC): maeA (B1LFD8)
- Escherichia coli (strain UTI89 / UPEC): maeA (Q1RBT9)
- Escherichia coli O127:H6 (strain E2348/69 / EPEC): maeA (B7URL9)
- Escherichia coli O139:H28 (strain E24377A / ETEC): maeA (A7ZLS1)
- Escherichia coli O157:H7: maeA (Q8XAS9)
- Escherichia coli O157:H7 (strain EC4115 / EHEC): maeA (B5Z1T9)
- Escherichia coli O17:K52:H18 (strain UMN026 / ExPEC): maeA (B7N4P2)
- Escherichia coli O1:K1 / APEC: maeA (A1AB75)
- Escherichia coli O45:K1 (strain S88 / ExPEC): maeA (B7MMW1)
- Escherichia coli O6:H1 (strain CFT073 / ATCC 700928 / UPEC): maeA (Q8FHH1)
- Escherichia coli O6:K15:H31 (strain 536 / UPEC): maeA (Q0THU1)
- Escherichia coli O7:K1 (strain IAI39 / ExPEC): maeA (B7NHU3)
- Escherichia coli O8 (strain IAI1): maeA (B7LZ73)
- Escherichia coli O81 (strain ED1a): maeA (B7MUR3)
- Escherichia coli O9:H4 (strain HS): maeA (A8A036)
- Escherichia fergusonii (strain ATCC 35469 / DSM 13698 / CCUG 18766 / IAM 14443 / JCM 21226 / LMG 7866 / NBRC 102419 / NCTC 12128 / CDC 0568-73): maeA (B7LQX1)
- Geobacillus stearothermophilus (Bacillus stearothermophilus): P16468
- Homo sapiens (Human): ME2 (P23368)
- Idiomarina loihiensis (strain ATCC BAA-735 / DSM 15497 / L2-TR): maeA (Q5QWY8)
- Klebsiella pneumoniae subsp. pneumoniae (strain ATCC 700721 / MGH 78578): maeA (A6T9K7)
- Klebsiella variicola (strain 342) (Klebsiella pneumoniae): maeA (B5XX25)
- Mus musculus (Mouse): Me2 (Q99KE1)
- Mycobacterium tuberculosis (strain ATCC 25618 / H37Rv): mez (P9WK25)
- Mycobacterium tuberculosis (strain CDC 1551 / Oshkosh): mez (P9WK24)
- Pectobacterium atrosepticum (strain SCRI 1043 / ATCC BAA-672) (Erwinia carotovora subsp. atroseptica): maeA (Q6D3B3)
- Pectobacterium carotovorum subsp. carotovorum (strain PC1): maeA (C6DDS6)
- Photobacterium profundum (strain SS9): maeA1 (Q6LQM6), maeA2 (Q6LHK5)
- Photorhabdus laumondii subsp. laumondii (strain DSM 15139 / CIP 105565 / TT01) (Photorhabdus luminescens subsp. laumondii): maeA (Q7N6K4)
- Proteus mirabilis (strain HI4320): maeA (B4ESY2)
- Pseudomonas aeruginosa (strain ATCC 15692 / DSM 22644 / CIP 104116 / JCM 14847 / LMG 12228 / 1C / PRS 101 / PAO1): maeA (Q9HYD5)
- Pseudomonas aeruginosa (strain LESB58): maeA (B7UWK9)
- Pseudomonas aeruginosa (strain UCBPP-PA14): maeA (Q02QW0)
- Pseudomonas paraeruginosa (strain DSM 24068 / PA7) (Pseudomonas aeruginosa (strain PA7)): maeA (A6V1V5)
- Pseudomonas savastanoi pv. phaseolicola (strain 1448A / Race 6) (Pseudomonas syringae pv. phaseolicola (strain 1448A / Race 6)): maeA (Q48LC8)
- Pseudomonas syringae pv. syringae (strain B728a): maeA (Q4ZW63)
- Pseudomonas syringae pv. tomato (strain ATCC BAA-871 / DC3000): maeA (Q87Y79)
- Psychrobacter arcticus (strain DSM 17307 / VKM B-2377 / 273-4): maeA (Q4FRX3)
- Psychrobacter cryohalolentis (strain ATCC BAA-1226 / DSM 17306 / VKM B-2378 / K5): maeA (Q1QC40)
- Psychromonas ingrahamii (strain DSM 17664 / CCUG 51855 / 37): maeA (A1SSC6)
- Saccharomyces cerevisiae (strain ATCC 204508 / S288c) (Baker's yeast): MAE1 (P36013)
- Salmonella agona (strain SL483): maeA (B5F5W5)
- Salmonella arizonae (strain ATCC BAA-731 / CDC346-86 / RSK2980): maeA (A9MR05)
- Salmonella choleraesuis (strain SC-B67): maeA (Q57P88)
- Salmonella dublin (strain CT_02021853): maeA (B5FHJ6)
- Salmonella enteritidis PT4 (strain P125109): maeA (B5QTN6)
- Salmonella gallinarum (strain 287/91 / NCTC 13346): maeA (B5RAB4)
- Salmonella heidelberg (strain SL476): maeA (B4TII8)
- Salmonella newport (strain SL254): maeA (B4T5V6)
- Salmonella paratyphi A (strain ATCC 9150 / SARB42): maeA (Q5PHY7)
- Salmonella paratyphi B (strain ATCC BAA-1250 / SPB7): maeA (A9MYU8)
- Salmonella schwarzengrund (strain CVM19633): maeA (B4TW15)
- Salmonella typhi: maeA (Q8Z728)
- Salmonella typhimurium (strain LT2 / SGSC1412 / ATCC 700720): maeA (Q8ZPE8)
- Schizosaccharomyces pombe (strain 972 / ATCC 24843) (Fission yeast): mae2 (P40375)
- Serratia proteamaculans (strain 568): maeA (A8GC31)
- Shewanella amazonensis (strain ATCC BAA-1098 / SB2B): maeA (A1S8W7)
- Shewanella baltica (strain OS155 / ATCC BAA-1091): maeA (A3D0E1)
- Shewanella baltica (strain OS185): maeA (A6WSH0)
- Shewanella baltica (strain OS195): maeA (A9L2F4)
- Shewanella baltica (strain OS223): maeA (B8E835)
- Shewanella denitrificans (strain OS217 / ATCC BAA-1090 / DSM 15013): maeA (Q12RA0)
- Shewanella frigidimarina (strain NCIMB 400): maeA (Q086X9)
- Shewanella halifaxensis (strain HAW-EB4): maeA (B0TRQ2)
- Shewanella loihica (strain ATCC BAA-1088 / PV-4): maeA (A3QH80)
- Shewanella oneidensis (strain ATCC 700550 / JCM 31522 / CIP 106686 / LMG 19005 / NCIMB 14063 / MR-1): maeA (Q8EAP2)
- Shewanella pealeana (strain ATCC 700345 / ANG-SQ1): maeA (A8H7G5)
- Shewanella piezotolerans (strain WP3 / JCM 13877): maeA (B8CQT6)
- Shewanella putrefaciens (strain CN-32 / ATCC BAA-453): maeA (A4Y3I1)
- Shewanella sediminis (strain HAW-EB3): maeA (A8FZ49)
- Shewanella sp. (strain ANA-3): maeA (A0KT69)
- Shewanella sp. (strain MR-4): maeA (Q0HFA9)
- Shewanella sp. (strain MR-7): maeA (Q0HYM7)
- Shewanella sp. (strain W3-18-1): maeA (A1RNF8)
- Shewanella woodyi (strain ATCC 51908 / MS32): maeA (B1KFN0)
- Shigella boydii serotype 18 (strain CDC 3083-94 / BS512): maeA (B2U1M1)
- Shigella boydii serotype 4 (strain Sb227): maeA (Q320R8)
- Shigella flexneri: maeA (Q83ML6)
- Shigella flexneri serotype 5b (strain 8401): maeA (Q0T457)
- Shigella sonnei (strain Ss046): maeA (Q3Z1M2)
- Sodalis glossinidius (strain morsitans): maeA (Q2NUD3)
- Vibrio campbellii (strain ATCC BAA-1116): maeA (A7N025)
- Vibrio cholerae serotype O1 (strain ATCC 39315 / El Tor Inaba N16961): maeA (Q9KSR8)
- Vibrio cholerae serotype O1 (strain ATCC 39541 / Classical Ogawa 395 / O395): maeA (A5F1Z0)
- Vibrio parahaemolyticus serotype O3:K6 (strain RIMD 2210633): maeA (Q87Q92)
- Vibrio vulnificus (strain CMCP6): maeA (Q8D911)
- Vibrio vulnificus (strain YJ016): maeA1 (Q7MLG3), maeA2 (Q7MJC0)
- Yersinia enterocolitica serotype O:8 / biotype 1B (strain NCTC 13174 / 8081): maeA (A1JTY5)
- Yersinia pestis: maeA (Q8ZG09)
- Yersinia pestis (strain Pestoides F): maeA (A4TKN8)
- Yersinia pestis bv. Antiqua (strain Antiqua): maeA (Q1C9U8)
- Yersinia pestis bv. Antiqua (strain Nepal516): maeA (Q1CGT4)
- Yersinia pseudotuberculosis serotype I (strain IP32953): maeA (Q66C80)
- Yersinia pseudotuberculosis serotype IB (strain PB1/+): maeA (B2JZJ5)
- Yersinia pseudotuberculosis serotype O:1b (strain IP 31758): maeA (A7FJK4)
- Yersinia pseudotuberculosis serotype O:3 (strain YPIII): maeA (B1JPZ6)

This is EC 1.1.1.38, malate dehydrogenase (oxaloacetate-decarboxylating).
Other names: malic enzyme; NAD-malic enzyme; pyruvic-malic carboxylase
Class: Oxidoreductases (EC 1.-.-.-) > Acting on the CH-OH group of donors (EC 1.1.-.-) > With NAD(+) or NADP(+) as acceptor (EC 1.1.1.-)
Comments:
- Unlike EC 1.1.1.39, this enzyme can also decarboxylate oxaloacetate, cf. EC 1.1.1.40.
